Complex: Calcineurin complex (Calna, Cna2, Gria1, Gria2, Cacng8)
Species: Rattus norvegicus
Database: CORUM
Description: The TARP gamma-8 isoform, which is highly expressed in the hippocampus, has a unique, long C-terminal domain with five distinct regions: two glycine-rich regions, a serine/arginine-rich region, a proline/alanine (P/A) rich region, and a PSD-95/Dlg/ZO-1 (PDZ) binding motif.
Functions: receptor activity; transmembrane transport; calcium channel activity; glutamate receptor activity
Cell line: hippocampal neurons
Purification: anti bait coimmunoprecipitation
Reference: PMID 24418105

Subunits (5):
- Cacng8 (calcium voltage-gated channel auxiliary subunit gamma 8): Voltage-dependent calcium channel gamma-8 subunit
- Gria2 (glutamate ionotropic receptor AMPA type subunit 2): Glutamate receptor 2
- Ppp3ca (protein phosphatase 3 catalytic subunit alpha): Serine/threonine-protein phosphatase 2B catalytic subunit alpha isoform
- Ppp3r1 (protein phosphatase 3, regulatory subunit B, alpha): Calcineurin subunit B type 1
- Gria1 (glutamate ionotropic receptor AMPA type subunit 1): Glutamate receptor 1
